Pathway figure: The inductive and effector sites for the mucosal B-cell response in CD
Paper: The intestinal B-cell response in celiac disease. Luka Mesin, et al. Front Immunol. 2012;3:313. PMC3463893, F2
Possible Homo sapiens genes, matched automatically to the figure's text: GC, PC, BCR, CD40
Possible Mus musculus genes, matched automatically to the figure's text: Gc, pc, gp, Bcr, Cd40

Caption: Schematic representation of the inductive and effector sites for the mucosal B-cell response in CD. Through yet unknown mechanisms, gluten peptides (GP) cross the epithelium and become deamidated gluten peptides (DGP) by the action of transglutaminase 2 (TG2). These peptides are then transported, possibly by dendritic cells, to local lymphoid tissue structures where a strong, proinflammatory T cell response takes place. Some native peptides may reach the lymphoid tissue and may become targeted by TG2 there. In lymphoid tissues TG2-specific B cells likely interact with gluten-specific T cells, according to the hapten-carrier-like model described in the text which builds on the ability of TG2 to form TG2-GP/DGP complexes. The B cell response generated follows either a canonical germinal center (GC) pathway or an extrafollicular pathway, resulting in massive plasmablast generation. The plasmablasts migrate via the blood to the lamina propria, where they mature as plasma cells (PC), secrete antibodies (Abs) and survive for extended time in what is called a PC survival niche. In active CD, this results in plasmacytosis and sustained secretion of IgA dimers (dIgA) – as well as IgM pentamers – which are transported across the epithelium to the lumen as secretory IgA (sIgA). TG2-specific antibodies produced at this site are also deposited on the subepithelial layer of TG2. BCR, B cell receptor; FDC, follicular dendritic cell; TCR, T cell receptor.
